# filamin-B
KEGG ortholog K27392
Symbol: FLNB

[Pathways]
Focal adhesion (map04510)
Integrin signaling (map04518)

[Diseases]
Spondylocarpotarsal synostosis syndrome (H00499)
Larsen syndrome (H02048)
Atelosteogenesis type I and III (H02064)
Boomerang dysplasia (H02067)

[Functional classification]
KEGG Orthology (KO) > Brite Hierarchies > Protein families: signaling and cellular processes > Cytoskeleton proteins
Cytoskeleton proteins > Eukaryotic cytoskeleton proteins > Actin filaments / Microfilaments > Actin-binding proteins > Cross-linking proteins
Cytoskeleton proteins > Eukaryotic cytoskeleton proteins > Intermediate filaments > Intermediate filament-binding proteins

[Genes in model organisms]
Homo sapiens (human): FLNB
Mus musculus (house mouse): Flnb
Rattus norvegicus (rat): Flnb
Danio rerio (zebrafish): flnba, flnbb

[References]
Takafuta T et al. Human beta-filamin is a new protein that interacts with the cytoplasmic tail of glycoprotein Ibalpha. J Biol Chem 273:17531-8 (1998) PMID:9651345
